Pathway: tetrahydrofolate biosynthesis
Organism: Leishmania major

Class: Cofactor biosynthesis

Sub-pathway: 5,6,7,8-tetrahydrofolate from 7,8-dihydrofolate
Step 1 of 1: Bifunctional dihydrofolate reductase-thymidylate synthase, gene LmjF06.0860, UniProt P07382, EC 1.5.1.3, 2.1.1.45
  (6S)-5,6,7,8-tetrahydrofolate + NADP(+) = 7,8-dihydrofolate + NADPH + H(+) [RHEA:15009]
  dUMP + (6R)-5,10-methylene-5,6,7,8-tetrahydrofolate = 7,8-dihydrofolate + dTMP [RHEA:12104]
  Function: Bifunctional enzyme. Involved in de novo dTMP biosynthesis. Key enzyme in folate metabolism. Catalyzes an essential reaction for de novo glycine and purine synthesis, DNA precursor synthesis, and for the conversion of dUMP to dTMP (By similarity).
